Curated chemical-gene interactions, Comparative Toxicogenomics Database (part 2 of 2)
Organism: Rattus norvegicus

- the compound inhibits the reaction [Acetylcysteine results in decreased expression of TGFBR2 mRNA] (PMID 17602960)
- the compound inhibits the reaction [Acetylcysteine results in decreased expression of TGFBR2 protein] (PMID 17602960)
- the compound inhibits the reaction [Curcumin results in decreased expression of TGFBR2 mRNA] (PMID 17602960)
- the compound inhibits the reaction [Curcumin results in decreased expression of TGFBR2 protein] (PMID 17602960)
- [the compound results in increased susceptibility to Methimazole] which results in increased expression of TLR4 protein (PMID 26177832)
- gadolinium chloride inhibits the reaction [[the compound results in increased susceptibility to Methimazole] which results in increased expression of TLR4 protein] (PMID 26177832)
- Acetylcysteine inhibits the reaction [[the compound co-treated with Lipopolysaccharides] results in increased secretion of TNF protein] (PMID 11970852)
- Acetylcysteine inhibits the reaction [the compound results in increased secretion of TNF protein] (PMID 11970852)
- the compound promotes the reaction [Lipopolysaccharides results in increased secretion of TNF protein] (PMID 11970852, 12433058)
- [the compound results in increased susceptibility to Methimazole] which results in increased expression of TNF mRNA (PMID 26177832)
- [cyanoginosin LR co-treated with the compound] results in increased expression of TP53 protein (PMID 25410294)
- [Gadolinium results in decreased activity of TRPV4 protein] which results in decreased susceptibility to the compound (PMID 20064552)
- [Ruthenium Red results in decreased activity of TRPV4 protein] which results in decreased susceptibility to the compound (PMID 20064552)
- [the compound co-treated with Arsenic] results in increased expression of TRX2 mRNA (PMID 36528894)
- [the compound co-treated with Arsenic] results in increased expression of TRX2 protein (PMID 36528894)
- [the compound co-treated with Arsenic] results in increased expression of TXN1 protein (PMID 36528894)
- the compound promotes the reaction [Arsenic results in increased expression of TXN1 mRNA] (PMID 36528894)
- [the compound co-treated with Arsenic] results in increased expression of TXNRD1 protein (PMID 36528894)
- the compound promotes the reaction [Arsenic results in increased expression of TXNRD1 mRNA] (PMID 36528894)
- [Carmustine co-treated with the compound] results in decreased activity of TXNRD1 protein (PMID 16288907)
- [the compound co-treated with Arsenic] results in increased expression of TXNRD2 mRNA (PMID 36528894)

Effects on cell and tissue processes:
- [the compound results in increased susceptibility to Methimazole] which results in increased activation of innate immune response, in Liver (PMID 26177832)
- the compound results in increased apoptotic DNA fragmentation, in Cells, Cultured, Hepatocytes (PMID 11118818)
- rottlerin inhibits the reaction [the compound results in increased apoptotic DNA fragmentation], in Cells, Cultured, Hepatocytes (PMID 11118818)
- the compound results in increased apoptotic process, in Cells, Cultured, Hepatocytes (PMID 11118818)
- rottlerin inhibits the reaction [the compound results in increased apoptotic process], in Cells, Cultured, Hepatocytes (PMID 11118818)
- (22R, 25R)-20alpha-spirost-5-en-3beta-yl hexanoate inhibits the reaction [[[ferrous sulfate co-treated with APP protein alternative form co-treated with the compound] results in increased neuroinflammatory response] which results in increased astrocyte activation], in CA1 Region, Hippocampal (PMID 19850110)
- [[ferrous sulfate co-treated with APP protein alternative form co-treated with the compound] results in increased neuroinflammatory response] which results in increased astrocyte activation, in CA1 Region, Hippocampal (PMID 19850110)
- 6-hydroxy-2,5,7,8-tetramethylchroman-2-carboxylic acid inhibits the reaction [[APP protein modified form co-treated with the compound] results in increased cell death], in Hippocampus (PMID 24457011)
- [aluminum maltolate co-treated with the compound] results in increased cell death, in PC12 Cells (PMID 15930723)
- [APP protein modified form co-treated with the compound] results in increased cell death, in Hippocampus (PMID 24457011)
- [the compound co-treated with 1-Methyl-4-phenyl-1,2,3,6-tetrahydropyridine] results in increased cell death, in Substantia Nigra (PMID 8724674)
- [the compound co-treated with 1-Methyl-4-phenylpyridinium] results in increased cell death, in Substantia Nigra (PMID 8724674)
- the compound inhibits the reaction [Cacodylic Acid results in increased cell death], in Cell Line, Liver, Epithelial Cells (PMID 12018983)
- the compound inhibits the reaction [ethylene dimethanesulfonate results in increased cell death], in Leydig Cells, Cells, Cultured (PMID 8171431)
- the compound inhibits the reaction [GPX4 protein inhibits the reaction [2,2'-azobis(2-amidinopropane) results in increased cell death]], in Basophils, Cell Line, Tumor (PMID 8670223)
- the compound inhibits the reaction [[Lithium co-treated with Valproic Acid] inhibits the reaction [Hydrogen Peroxide results in increased cell death]], in Cerebral Cortex, Cells, Cultured (PMID 17184924)
- the compound promotes the reaction [Azathioprine results in increased cell death], in Hepatocytes, Cells, Cultured (PMID 11738103)
- the compound promotes the reaction [Potassium Cyanide results in increased cell death], in Mesencephalon, Cells, Cultured (PMID 16933320)
- the compound promotes the reaction [sodium arsenite results in increased cell death], in Cell Line, Liver, Epithelial Cells (PMID 12018983)
- the compound results in increased cell death, in PC12 Cells (PMID 9178660)
- the compound results in increased cell death, in Mesencephalon, Neurons, Cells, Cultured (PMID 8376999)
- Cycloheximide inhibits the reaction [the compound results in increased cell death], in PC12 Cells (PMID 9178660)
- gadolinium chloride inhibits the reaction [[APP protein modified form co-treated with the compound] results in increased cell death], in Hippocampus (PMID 24457011)
- Levodopa inhibits the reaction [the compound results in increased cell death], in Mesencephalon, Neurons, Cells, Cultured (PMID 8376999)
- methyl arachidonylfluorophosphonate inhibits the reaction [[APP protein modified form co-treated with the compound] results in increased cell death], in Hippocampus (PMID 24457011)
- Ruthenium Red inhibits the reaction [[APP protein modified form co-treated with the compound] results in increased cell death], in Hippocampus (PMID 24457011)
- S-ethyl glutathione inhibits the reaction [the compound inhibits the reaction [ethylene dimethanesulfonate results in increased cell death]], in Leydig Cells, Cells, Cultured (PMID 8171431)
- the compound promotes the reaction [Luteolin results in decreased cell growth], in Hepatocytes, Cells, Cultured (PMID 25612170)
- the compound promotes the reaction [[sodium arsenite results in increased abundance of arsenite] which results in decreased cell migration], in Neural Stem Cells (PMID 31272005)
- the compound promotes the reaction [Cadmium Chloride results in decreased cell population proliferation], in Lung, Epithelial Cells, Cell Line (PMID 9152014)
- the compound results in decreased cell redox homeostasis, in Myoblasts, Cardiac, Cell Line (PMID 31445075)
- [the compound results in decreased cell redox homeostasis] which results in decreased abundance of Glutathione, in Myoblasts, Cardiac, Cell Line (PMID 31445075)
- 3,4-dihydro-5-(4-(1-piperidinyl)butoxy)-1(2H)-isoquinolinone inhibits the reaction [the compound results in decreased cellular metabolic process], in Cerebellar Cortex, Neurons, Cells, Cultured (PMID 18627028)
- the compound promotes the reaction [[sodium arsenite results in increased abundance of arsenite] which results in decreased cellular metabolic process], in Neural Stem Cells (PMID 31272005)
- the compound results in decreased cellular metabolic process, in Cerebellar Cortex, Neurons, Cells, Cultured (PMID 18627028)
- allyl sulfide inhibits the reaction [[Isoniazid co-treated with the compound] results in increased DNA metabolic process], in Cerebellar Cortex, Interneurons, Cells, Cultured (PMID 24929095)
- allyl sulfide inhibits the reaction [[[Isoniazid co-treated with the compound] results in increased DNA metabolic process] which results in increased abundance of 8-Hydroxy-2'-Deoxyguanosine], in Cerebellar Cortex, Interneurons, Cells, Cultured (PMID 24929095)
- the compound results in increased DNA metabolic process, in Cerebellar Cortex, Interneurons, Cells, Cultured (PMID 24929095)
- [the compound results in increased DNA metabolic process] which results in increased abundance of 8-Hydroxy-2'-Deoxyguanosine, in Cerebellar Cortex, Interneurons, Cells, Cultured (PMID 24929095)
- EUK-134 inhibits the reaction [[Isoniazid co-treated with the compound] results in increased DNA metabolic process], in Cerebellar Cortex, Interneurons, Cells, Cultured (PMID 24929095)
- EUK-134 inhibits the reaction [[[Isoniazid co-treated with the compound] results in increased DNA metabolic process] which results in increased abundance of 8-Hydroxy-2'-Deoxyguanosine], in Cerebellar Cortex, Interneurons, Cells, Cultured (PMID 24929095)
- [Isoniazid co-treated with the compound] results in increased DNA metabolic process, in Cerebellar Cortex, Interneurons, Cells, Cultured (PMID 24929095)
- [[Isoniazid co-treated with the compound] results in increased DNA metabolic process] which results in increased abundance of 8-Hydroxy-2'-Deoxyguanosine, in Cerebellar Cortex, Interneurons, Cells, Cultured (PMID 24929095)
- the compound results in decreased excitatory postsynaptic potential, in Hippocampus (PMID 16330153)
- [Microcystins analog co-treated with the compound] results in decreased glutamate-cysteine ligase activity, in Liver (PMID 24964298)
- the compound affects the reaction [Cadmium Chloride affects glutathione biosynthetic process], in Lung, Epithelial Cells, Cell Line (PMID 9152014)
- the compound results in decreased glutathione biosynthetic process, in Liver (PMID 26177832)
- the compound results in decreased glutathione biosynthetic process, in PC12 Cells (PMID 26598004)
- the compound results in decreased glutathione biosynthetic process, in Hepatocytes, Cells, Cultured (PMID 25612170)
- the compound results in decreased glutathione biosynthetic process, in Cerebellar Cortex, Neurons, Cells, Cultured (PMID 18627028)
- [Methimazole co-treated with the compound] results in decreased glutathione biosynthetic process, in Liver (PMID 26177832)
- the compound affects glutathione metabolic process, in Cerebellar Cortex, Interneurons, Cells, Cultured (PMID 24929095)
- [the compound affects glutathione metabolic process] which results in decreased abundance of Glutathione, in Cerebellar Cortex, Interneurons, Cells, Cultured (PMID 24929095)
- [the compound co-treated with Arsenic Trioxide] affects glutathione metabolic process, in Hepatocytes, Cells, Cultured (PMID 24634002)
- [[the compound co-treated with Arsenic Trioxide] affects glutathione metabolic process] which results in decreased abundance of Glutathione, in Hepatocytes, Cells, Cultured (PMID 24634002)
- the compound inhibits the reaction [Paraquat affects glutathione metabolic process], in PC12 Cells (PMID 26598004)
- the compound inhibits the reaction [[Paraquat affects glutathione metabolic process] which results in increased abundance of Glutathione], in PC12 Cells (PMID 26598004)
- the compound inhibits the reaction [[[sodium arsenite results in increased abundance of arsenite] which affects glutathione metabolic process] which results in increased abundance of Glutathione], in Neural Stem Cells (PMID 31272005)
- the compound promotes the reaction [[Arsenic affects glutathione metabolic process] which results in decreased abundance of Glutathione] (PMID 36528894)
- the compound promotes the reaction [[Arsenic affects glutathione metabolic process] which results in decreased abundance of Glutathione Disulfide] (PMID 36528894)
- the compound promotes the reaction [erastin results in increased glutathione metabolic process], in PC12 Cells (PMID 32937103)
- the compound promotes the reaction [[erastin results in increased glutathione metabolic process] which results in decreased abundance of Glutathione], in PC12 Cells (PMID 32937103)
- the compound results in increased glutathione metabolic process, in PC12 Cells (PMID 32937103)
- [the compound results in increased glutathione metabolic process] which results in decreased abundance of Glutathione, in PC12 Cells (PMID 32937103)
- [Microcystins analog co-treated with the compound] results in decreased glutathione peroxidase activity, in Liver (PMID 24964298)
- [the compound co-treated with Arsenic] results in increased glutathione transferase activity (PMID 36528894)
- the compound promotes the reaction [Arsenic results in increased leukocyte migration involved in inflammatory response], in Liver (PMID 36528894)
- the compound affects lipid biosynthetic process, in Liver (PMID 20482862)
- the compound promotes the reaction [cyanoginosin LR results in increased lipid oxidation], in Liver (PMID 25410294)
- [the compound results in increased susceptibility to Methimazole] which results in decreased locomotion involved in locomotory behavior (PMID 26177832)
- the compound promotes the reaction [Ethanol results in increased membrane lipid catabolic process], in Liver (PMID 2576368)
- the compound promotes the reaction [Potassium Cyanide results in increased membrane lipid catabolic process], in Mesencephalon, Cells, Cultured (PMID 16933320)
- the compound promotes the reaction [sodium arsenite results in increased membrane lipid catabolic process], in Substantia Nigra (PMID 20633106)
- [the compound results in decreased abundance of Glutathione] promotes the reaction [Zinc results in increased membrane lipid catabolic process], in Substantia Nigra (PMID 11165868)
- the compound results in increased membrane lipid catabolic process, in Hepatocytes (PMID 1682911)
- Silybin inhibits the reaction [the compound results in increased membrane lipid catabolic process], in Hepatocytes (PMID 1682911)
- (22R, 25R)-20alpha-spirost-5-en-3beta-yl hexanoate inhibits the reaction [[ferrous sulfate co-treated with APP protein alternative form co-treated with the compound] results in decreased memory], in Brain (PMID 19850110)
- [ferrous sulfate co-treated with APP protein alternative form co-treated with the compound] results in decreased memory, in Brain (PMID 19850110)
- the compound promotes the reaction [Arsenic results in increased necrotic cell death], in Liver (PMID 36528894)
- [the compound results in increased susceptibility to Methimazole] which results in increased necrotic cell death, in Liver (PMID 26177832)
- the compound promotes the reaction [erastin results in increased negative regulation of cell population proliferation], in PC12 Cells (PMID 32937103)
- the compound promotes the reaction [[sodium arsenite results in increased abundance of arsenite] which results in decreased neuron differentiation], in Neural Stem Cells (PMID 31272005)
- the compound promotes the reaction [[sodium arsenite results in increased abundance of arsenite] which results in decreased oligodendrocyte differentiation], in Neural Stem Cells (PMID 31272005)
- (22R, 25R)-20alpha-spirost-5-en-3beta-yl hexanoate inhibits the reaction [[ferrous sulfate co-treated with APP protein alternative form co-treated with the compound] results in increased positive regulation of amyloid fibril formation], in CA1 Region, Hippocampal (PMID 19850110)
- [ferrous sulfate co-treated with APP protein alternative form co-treated with the compound] results in increased positive regulation of amyloid fibril formation, in CA1 Region, Hippocampal (PMID 19850110)
- [the compound co-treated with Arsenic Trioxide] results in increased positive regulation of apoptotic DNA fragmentation, in Osteoblasts, Cells, Cultured (PMID 27592447)
- allyl sulfide inhibits the reaction [[Isoniazid co-treated with the compound] results in increased positive regulation of cell death], in Cerebellar Cortex, Interneurons, Cells, Cultured (PMID 24929095)
- the compound promotes the reaction [Benomyl results in increased positive regulation of cell death], in Hepatocytes, Cell Line, Tumor (PMID 20654549)
- the compound promotes the reaction [Carbaryl results in increased positive regulation of cell death], in Hepatocytes, Cell Line, Tumor (PMID 20654549)
- the compound promotes the reaction [carbendazim results in increased positive regulation of cell death], in Hepatocytes, Cell Line, Tumor (PMID 20654549)
- the compound promotes the reaction [Paraquat results in increased positive regulation of cell death], in PC12 Cells (PMID 26598004)
- the compound promotes the reaction [quinalphos results in increased positive regulation of cell death], in Hepatocytes, Cell Line, Tumor (PMID 20654549)
- the compound results in increased positive regulation of cell death, in Neuroglia, Cell Line, Tumor (PMID 8877099)
- the compound results in increased positive regulation of cell death, in Cerebellar Cortex, Interneurons, Cells, Cultured (PMID 24929095)
- EUK-134 inhibits the reaction [[Isoniazid co-treated with the compound] results in increased positive regulation of cell death], in Cerebellar Cortex, Interneurons, Cells, Cultured (PMID 24929095)
- [Isoniazid co-treated with the compound] results in increased positive regulation of cell death, in Cerebellar Cortex, Interneurons, Cells, Cultured (PMID 24929095)
- the compound promotes the reaction [Ethanol results in increased positive regulation of histone H3-K9 acetylation], in Hepatocytes, Cells, Cultured (PMID 20705415)
- the compound results in increased positive regulation of histone H3-K9 acetylation, in Hepatocytes, Cells, Cultured (PMID 20705415)
- the compound promotes the reaction [cyanoginosin LR affects positive regulation of NF-kappaB transcription factor activity], in Liver (PMID 25410294)
- allyl sulfide inhibits the reaction [[Isoniazid co-treated with the compound] results in increased positive regulation of reactive oxygen species biosynthetic process], in Cerebellar Cortex, Interneurons, Cells, Cultured (PMID 24929095)
- the compound promotes the reaction [Arsenic Trioxide results in increased positive regulation of reactive oxygen species biosynthetic process], in Osteoblasts, Cells, Cultured (PMID 27592447)
- EUK-134 inhibits the reaction [[Isoniazid co-treated with the compound] results in increased positive regulation of reactive oxygen species biosynthetic process], in Cerebellar Cortex, Interneurons, Cells, Cultured (PMID 24929095)
- [Isoniazid co-treated with the compound] results in increased positive regulation of reactive oxygen species biosynthetic process, in Cerebellar Cortex, Interneurons, Cells, Cultured (PMID 24929095)
- Amlodipine inhibits the reaction [the compound results in increased regulation of blood pressure], in Cardiovascular System (PMID 15363814)
- the compound affects regulation of blood pressure, in Aorta, Abdominal (PMID 23876469)
- the compound results in increased regulation of blood pressure, in Cardiovascular System (PMID 15363814)
- sulforaphane inhibits the reaction [the compound affects regulation of blood pressure], in Aorta, Abdominal (PMID 23876469)
- [cyanoginosin LR co-treated with the compound] affects regulation of glutathione peroxidase activity, in Liver (PMID 25410294)
- the compound inhibits the reaction [GPX4 protein inhibits the reaction [2,2'-azobis(2-amidinopropane) results in increased response to oxidative stress]], in Basophils, Cell Line, Tumor (PMID 8670223)
- the compound promotes the reaction [sodium arsenite affects response to oxidative stress], in Substantia Nigra (PMID 20633106)
- the compound results in increased response to oxidative stress, in Cells, Cultured, Hepatocytes (PMID 11118818)
- [the compound results in increased response to oxidative stress] which results in increased abundance of 8-epi-prostaglandin F2alpha, in Urine (PMID 23876469)
- [the compound results in increased response to oxidative stress] which results in increased abundance of Malondialdehyde, in Kidney (PMID 23876469)
- sulforaphane inhibits the reaction [[the compound results in increased response to oxidative stress] which results in increased abundance of 8-epi-prostaglandin F2alpha], in Urine (PMID 23876469)
- sulforaphane inhibits the reaction [[the compound results in increased response to oxidative stress] which results in increased abundance of Malondialdehyde], in Kidney (PMID 23876469)
- the compound results in increased response to sodium arsenite, in Substantia Nigra (PMID 20633106)
- the compound inhibits the reaction [Arsenic results in decreased superoxide dismutase activity] (PMID 36528894)
- the compound inhibits the reaction [Oxygen deficiency results in increased vasoconstriction], in Lung (PMID 2817583)

Compound: Buthionine Sulfoximine (MeSH D019328)
